ERG13, hydroxymethylglutaryl-CoA synthase (Saccharomyces cerevisiae S288c)

Lipid-related gene in the LIPID MAPS Proteome Database (LMP006930). Gene ID 854913. UniProt P54839.

Synonyms: HMGS
EC Number: 2.3.3.10
Catalytic Activity: Acetyl-CoA + H(2)O + acetoacetyl-CoA = (S)-3- hydroxy-3-methylglutaryl-CoA + CoA. {ECO:0000255 PROSITE- ProRule:PRU10116}.
Function: This enzyme condenses acetyl-CoA with acetoacetyl-CoA to form HMG-CoA, which is the substrate for HMG-CoA reductase
Function: This enzyme condenses acetyl-CoA with acetoacetyl-CoA to form HMG-CoA, which is the substrate for HMG-CoA reductase. {ECO:0000250}.
Pathway: Metabolic intermediate biosynthesis; (R)-mevalonate biosynthesis; (R)-mevalonate from acetyl-CoA: step 2/3.
Similarity: Belongs to the HMG-CoA synthase family
Similarity: Belongs to the HMG-CoA synthase family. {ECO:0000305}.
KEGG pathways: Biosynthesis of secondary metabolites; Butanoate metabolism; C5 isoprenoid biosynthesis, mevalonate pathway; Metabolic pathways; Synthesis and degradation of ketone bodies; Terpenoid backbone biosynthesis; Valine, leucine and isoleucine degradation
BioCyc pathways: mevalonate pathway; mevalonate pathway I; superpathway of ergosterol biosynthesis; superpathway of ergosterol biosynthesis I; superpathway of geranylgeranyldiphosphate biosynthesis I (via mevalonate)
Reactome pathways: Activation of gene expression by SREBF (SREBP); Cholesterol biosynthesis; Fatty acid, triacylglycerol, and ketone body metabolism; Ketone body metabolism; Metabolism; Metabolism of lipids and lipoproteins; PPARA activates gene expression; Regulation of cholesterol biosynthesis by SREBP (SREBF); Regulation of lipid metabolism by Peroxisome proliferator-activated receptor alpha (PPARalpha); Synthesis of Ketone Bodies
GO function: hydroxymethylglutaryl-CoA synthase activity (IMP)
GO process: ergosterol biosynthetic process (IMP); isoprenoid biosynthetic process (IEA)
Domains: Hydroxymethylglutaryl-CoA synthase, eukaryotic; Hydroxymethylglutaryl-coenzyme A synthase C-terminal domain; Hydroxymethylglutaryl-coenzyme A synthase, N-terminal; Hydroxymethylglutaryl-coenzyme A synthase, active site; Thiolase-like; Thiolase-like, subgroup